Ligand: AZ8838
Type: synthetic organic

Targets:
- PAR2 [F2RL1] (antagonist; pIC50 5.8; human; PMID 28445455)
- PAR2 [F2RL1] (antagonist; pIC50 5.6; human; PMID 28445455)
- PAR2 [F2RL1] (antagonist, selective; pKd 6.5; human; PMID 28445455)